Reaction: MONOMER0-4184 = MONOMER0-4185
Not balanced or not checked.
Compounds:
- MONOMER0-4184 (MNXM570885; seedM:cpd29388)
- MONOMER0-4185 (MNXM570886; seedM:cpd29389)

The same reaction in each source database:
- ModelSEED: MONOMER0-4184 = MONOMER0-4185

Names: RXN0-6494.c

Source identifiers: ModelSEED rxn28759
MetaNetX MNXR178497
